Automatic matches of the figure's words to Homo sapiens gene names (unchecked): BRAF, MITF, CCL2

Caption: Effects of BRAF inhibitors on melanoma and immune cells. Melanoma tumor cells with a BRAFV600E mutation experience a decrease in oncogenic mitogen-activated protein kinase (MAPK) pathway signaling when treated with a BRAF inhibitor, evidenced by phosphorylation of ERK (pERK). (A) In lymphocytes, the exposure to a BRAF inhibitor instead leads to a paradoxical activation of the MAPK pathway and increased phosphorylated ERK (pERK). (B) BRAF inhibitor therapy in melanoma cells has been reported to increase melanoma antigen expression and T-cell recognition directly or indirectly. (C) Chronic exposure to BRAF inhibitors has been shown to upregulate the surface expression of the immune checkpoint ligand (PD-L1) of programmed death receptor-1 (PD-1). (D) The tumor microenvironment (macrophages, tumor-associated fibroblasts [TAFs]) can be modulated by BRAF inhibitors to enhance the immune response. IL, interleukin; PD-1, programmed death receptor-1; MDSC, myeloid-derived suppressor cell; MEKi, MEK inhibitor; TCR, T-cell receptor; TIL, tumor-infiltrating lymphocyte; TNF-α, tumor necrosis factor alpha; Tyr, tyrosinase; VEGF, vascular endothelial growth factor.
Paper: Combining Targeted Therapy With Immunotherapy in BRAF-Mutant Melanoma: Promise and Challenges. Siwen Hu-Lieskovan, et al. J Clin Oncol. 2014 Jul 20;32(21):2248-2254. PMC4164812, F1
Pathway figure: BRAF inhibitors on melanoma and immune cells
